terpin
Culex quinquefasciatus, Comparative Toxicogenomics Database, MeSH C005804

Interactions in context:
- terpin results in increased activity of [OR136 protein binds to ORCO protein] (PMID 25349401)
